One subsystem of Nogales2020 - Genome-scale metabolic network of Pseudomonas putida (iJN1462) (BioModels BIOMD0000001093), a genome-scale metabolic model of Pseudomonas putida: 19 reactions and 14 genes.
The model assigns no subsystems; reactions are grouped by the KEGG pathway of their KEGG reaction, so a group may be only a fragment of its pathway.

- ATP + CoA + Hexadecanoate (n-C16:0) => AMP + Palmitoyl-CoA (n-C16:0CoA) + Diphosphate in the cytosol. Fatty acid  CoA ligase  hexadecanoate (EC 6.2.1.3), encoded by fadD-I or fadD-II. Rhea 30753, 30751; KEGG R01280; MetaNetX MNXR99153.
- Acetyl-CoA + ATP + Bicarbonate => ADP + H+ + Malonyl CoA + Phosphate in the cytosol. Acetyl-CoA carboxylase (EC 6.4.1.2), encoded by accA and accB and accC and accD. Rhea 11308, 11311; KEGG R00742; MetaNetX MNXR95219.
- Acyl carrier protein + Malonyl CoA <=> CoA + Malonyl-[acyl-carrier protein] in the cytosol. Malonyl-CoA-ACP transacylase (EC 2.3.1.85, 2.3.1.86, 2.3.1.0, 2.3.1.39, 2.3.1.-), encoded by acpP and fabD. KEGG R01626; MetaNetX MNXR101421.
- Acetyl-ACP + H+ + Malonyl-[acyl-carrier protein] => Acyl carrier protein + Acetoacetyl-ACP + CO2 in the cytosol. Beta-ketoacyl-ACP synthase (EC 2.3.1.180, 2.3.1.85, 2.3.1.86, 2.3.1.179, 2.3.1.-, 2.3.1.41), encoded by fabB. KEGG R04355; MetaNetX MNXR100912.
- Acyl carrier protein + Acetyl-CoA <=> Acetyl-ACP + CoA in the cytosol. Acetyl-CoA ACP transacylase (EC 2.3.1.180, 2.3.1.85, 2.3.1.86, 2.3.1.179, 2.3.1.-, 2.3.1.38, 2.3.1.41), encoded by acpP and fabB. KEGG R01624; MetaNetX MNXR95376.
- Acetyl-CoA + H+ + Malonyl-[acyl-carrier protein] => Acetoacetyl-ACP + CO2 + CoA in the cytosol. Beta-ketoacyl-ACP synthase (2) (EC 2.3.1.180), encoded by PP_4379 or PP_4545. KEGG R10707; MetaNetX MNXR100913.
- (R)-3-Hydroxyoctadecanoyl-[acyl-carrier protein] => H2O + Trans-octadec-2-enoyl-[acyl-carrier protein] in the cytosol. 3-hydroxyacyl-[acyl-carrier-protein] dehydratase (n-C18:0) (EC 4.2.1.61, 4.2.1.-, 2.3.1.-), encoded by fabZ or fabA. KEGG R07764; MetaNetX MNXR94883.
- 3-Oxodecanoyl-[acyl-carrier protein] + H+ + NADPH <=> (R)-3-Hydroxydecanoyl-[acyl-carrier protein] + NADP+ in the cytosol. 3-oxoacyl-[acyl-carrier-protein] reductase (n-C10:0) (EC 2.3.1.86, 2.3.1.-, 2.3.1.85, 1.1.1.100), encoded by fabG. KEGG R04534; MetaNetX MNXR94941.
- (R)-3-Hydroxydecanoyl-[acyl-carrier protein] => H2O + Trans-Dec-2-enoyl-[acyl-carrier protein] in the cytosol. 3-hydroxyacyl-[acyl-carrier-protein] dehydratase (n-C10:0) (EC 2.3.1.85, 4.2.1.58, 4.2.1.60, 2.3.1.86, 4.2.1.61, 4.2.1.59, 2.3.1.-), encoded by fabZ or fabA. KEGG R04535; MetaNetX MNXR94876.
- 3-Oxododecanoyl-[acyl-carrier protein] + H+ + NADPH <=> (R)-3-Hydroxydodecanoyl-[acyl-carrier protein] + NADP+ in the cytosol. 3-oxoacyl-[acyl-carrier-protein] reductase (n-C12:0) (EC 2.3.1.86, 2.3.1.-, 2.3.1.85, 1.1.1.100), encoded by fabG. KEGG R04964; MetaNetX MNXR94942.
- (R)-3-Hydroxydodecanoyl-[acyl-carrier protein] => H2O + Trans-Dodec-2-enoyl-[acyl-carrier protein] in the cytosol. 3-hydroxyacyl-[acyl-carrier-protein] dehydratase (n-C12:0) (EC 2.3.1.85, 4.2.1.58, 4.2.1.60, 2.3.1.86, 4.2.1.61, 4.2.1.59, 2.3.1.-), encoded by fabA or fabZ. KEGG R04965; MetaNetX MNXR94877.
- 3-Oxotetradecanoyl-[acyl-carrier protein] + H+ + NADPH <=> (R)-3-Hydroxytetradecanoyl-[acyl-carrier protein] + NADP+ in the cytosol. 3-oxoacyl-[acyl-carrier-protein] reductase (n-C14:0) (EC 2.3.1.86, 2.3.1.-, 2.3.1.85, 1.1.1.100), encoded by fabG. KEGG R04566; MetaNetX MNXR94944.
- (R)-3-Hydroxytetradecanoyl-[acyl-carrier protein] => H2O + Trans-Tetradec-2-enoyl-[acyl-carrier protein] in the cytosol. 3-hydroxyacyl-[acyl-carrier-protein] dehydratase (n-C14:0) (EC 2.3.1.85, 2.3.1.86, 4.2.1.61, 4.2.1.59, 2.3.1.-), encoded by fabZ or fabA. KEGG R04568; MetaNetX MNXR94879.
- 3-Oxohexadecanoyl-[acyl-carrier protein] + H+ + NADPH <=> R-3-hydroxypalmitoyl-[acyl-carrier protein] + NADP+ in the cytosol. 3-oxoacyl-[acyl-carrier-protein] reductase (n-C16:0) (EC 2.3.1.86, 2.3.1.-, 2.3.1.85, 1.1.1.100), encoded by fabG. KEGG R04543; MetaNetX MNXR94946.
- R-3-hydroxypalmitoyl-[acyl-carrier protein] => H2O + Trans-Hexadec-2-enoyl-[acyl-carrier protein] in the cytosol. 3-hydroxyacyl-[acyl-carrier-protein] dehydratase (n-C16:0) (EC 2.3.1.85, 2.3.1.86, 4.2.1.61, 4.2.1.59, 2.3.1.-), encoded by fabZ or fabA. KEGG R04544; MetaNetX MNXR94881.
- 3-Oxohexanoyl-[acyl-carrier protein] + H+ + NADPH <=> (R)-3-Hydroxyhexanoyl-[acyl-carrier protein] + NADP+ in the cytosol. 3-oxoacyl-[acyl-carrier-protein] reductase (n-C6:0) (EC 2.3.1.86, 2.3.1.-, 2.3.1.85, 1.1.1.100), encoded by fabG. KEGG R04953; MetaNetX MNXR94952.
- (R)-3-Hydroxyhexanoyl-[acyl-carrier protein] => H2O + Trans-Hex-2-enoyl-[acyl-carrier protein] in the cytosol. 3-hydroxyacyl-[acyl-carrier-protein] dehydratase (n-C6:0) (EC 2.3.1.85, 4.2.1.58, 2.3.1.86, 4.2.1.59, 2.3.1.-), encoded by fabA or fabZ. KEGG R04954; MetaNetX MNXR94887.
- 3-Oxooctanoyl-[acyl-carrier protein] + H+ + NADPH <=> (R)-3-Hydroxyoctanoyl-[acyl-carrier protein] + NADP+ in the cytosol. 3-oxoacyl-[acyl-carrier-protein] reductase (n-C8:0) (EC 2.3.1.86, 2.3.1.-, 2.3.1.85, 1.1.1.100), encoded by fabG. KEGG R04536; MetaNetX MNXR94953.
- (R)-3-Hydroxyoctanoyl-[acyl-carrier protein] => H2O + Trans-Oct-2-enoyl-[acyl-carrier protein] in the cytosol. 3-hydroxyacyl-[acyl-carrier-protein] dehydratase (n-C8:0) (EC 2.3.1.85, 4.2.1.58, 2.3.1.86, 4.2.1.61, 4.2.1.59, 2.3.1.-), encoded by fabZ or fabA. KEGG R04537; MetaNetX MNXR94888.

Genes: fabZ, fabA, acpP, fabB, fadD-I, fadD-II, PP_4379, PP_4545, fabD, accA, accB, accC, accD, fabG

Subsystem: Fatty acid biosynthesis